pou5f3 (ZFIN:ZDB-GENE-980526-485)
GO-CAM causal activity model. Organism: Danio rerio.

Annotated activities:
- pou5f3 has DNA-binding transcription factor activity [genetic interaction: PMID 14723850]
- pou5f3 has chromatin binding [direct assay: PMID 24643012]
- pou5f3 acts causally upstream of or within dorsal/ventral pattern formation [mutant phenotype: PMID 16775002]
- pou5f3 acts causally upstream of or within morphogenesis of embryonic epithelium [mutant phenotype: PMID 11861475]
- pou5f3 acts causally upstream of or within anatomical structure morphogenesis [mutant phenotype: PMID 11861475]
- pou5f3 acts causally upstream of or within regulation of gene expression [mutant phenotype: PMID 24643012]
- pou5f3 acts causally upstream of or within midbrain-hindbrain boundary development [mutant phenotype: PMID 9007238]
- pou5f3 acts causally upstream of or within regulation of endodermal cell fate specification [genetic interaction: PMID 23364327]
- pou5f3 acts causally upstream of or within epiboly [mutant phenotype: PMID 23484854]
- pou5f3 acts causally upstream of or within epiboly involved in gastrulation with mouth forming second [mutant phenotype: PMID 18215655]
- pou5f3 acts causally upstream of or within ectoderm development [mutant phenotype: PMID 11861475]
- pou5f3 acts causally upstream of or within positive regulation of DNA-templated transcription [genetic interaction: PMID 14723850]
- pou5f3 acts causally upstream of or within brain segmentation [mutant phenotype: PMID 11923201]
- pou5f3 acts causally upstream of or within mesoderm development [mutant phenotype: PMID 11861475]
- pou5f3 acts causally upstream of or within brain development [mutant phenotype: PMID 11861475]
- pou5f3 acts causally upstream of or within embryonic pattern specification [mutant phenotype: PMID 15366005]
- pou5f3 acts causally upstream of or within fin regeneration [mutant phenotype: PMID 20089153]
- pou5f3 acts causally upstream of or within endoderm formation [mutant phenotype: PMID 14723850]
- pou5f3 acts causally upstream of or within hindbrain development [mutant phenotype: PMID 11923201]
- pou5f3 acts causally upstream of or within negative regulation of gene expression [genetic interaction: PMID 20850014]
- pou5f3 has protein heterodimerization activity; input vox [physical interaction: PMID 23364327]
- pou5f3 has protein heterodimerization activity; input sox32 [physical interaction: PMID 23364327]
- pou5f3 has sequence-specific DNA binding; input sox2 [physical interaction: PMID 23950494]
- pou5f3 has sequence-specific DNA binding; input pou5f3 [physical interaction: PMID 23950494]
- pou5f3 has sequence-specific DNA binding; input foxd5 [physical interaction: PMID 23950494]
- pou5f3 has sequence-specific DNA binding [direct assay: PMID 23950494]
- pou5f3 has sequence-specific DNA binding; input sox3 [physical interaction: PMID 23950494]
- pou5f3 has sequence-specific DNA binding; input sox19b [physical interaction: PMID 23950494]
- pou5f3 has sequence-specific DNA binding; input nanog [physical interaction: PMID 23950494]
- pou5f3 has sequence-specific DNA binding; input sox19a [physical interaction: PMID 23950494]
- pou5f3 has sequence-specific DNA binding; input bambia [physical interaction: PMID 23950494]